Pathway figure: The pathway of sinapate ester biosynthesis in Arabidopsis ()
Paper: The Phenylpropanoid Pathway in Arabidopsis. Christopher M. Fraser, et al. Arabidopsis Book. 2011;9:e0152. PMC3268504, F10

Caption: The pathway of sinapate ester biosynthesis in Arabidopsis (). Multiple steps are required for the conversion of Phe to sinapic acid via p-coumaroyl-CoA. The enzymes required for the synthesis of sinapate esters in developing seeds are SGT and SCT. Upon germination, sinapoylcholinesterase (SCE) catalyzes the hydrolysis of seed reserves of sinapoylcholine, and SGT and SMT convert the released sinapate into sinapoylmalate. SST catalyzes the conversion of two molecules of sinapoylglucose to 1,2-disinapoylglucose and compound 1 (a disinapoylated monosaccharide), a biosynthetic route that is predominant in etiolated seedlings. Dashed arrows indicate one possible route to the biosynthesis of compound 1, a reaction dependent upon SST. The action of SAT is required for the sinapoylation of Arabidopsis anthocyanins. Double arrows proceeding from p-coumaroyl-CoA indicate the biosynthesis of the cyanidin derivative via flavonoid metabolism and the subsequent acylation of the anthocyanin by a p-coumaroyl- CoA-dependent BAHD acyltransferase (; ; ). This biosynthetic pathway yields one possible substrate for SAT, 3-O-(6-O-p-coumaroyl-2-O-β-D-xylopyranosyl-β-D-glucopyranosyl)-5-O-(6-O-malonyl-β-D-glucopyranosyl) cyanidin (A5; nomenclature from ), sinapoylation of which would result in the production of 3-O-[6-O-(4-O-β-D-glucopyranosyl-p-coumaroyl)-2-O-(2-O-sinapoyl-β-D-xylopyranosyl)β-D-glucopyranosyl]-5-O-(6-O-malonyl-β-D-glucopyranosyl) cyanidin (A11).
